MUS81 (SGD:S000002794)
GO-CAM causal activity model. Organism: Saccharomyces cerevisiae S288C.

Annotated activities:
- MUS81 has enzyme inhibitor activity; input SRS2 [direct assay: PMID 25765656]
- MUS81 acts in resolution of meiotic recombination intermediates [genetic interaction: PMID 18691964]
- MUS81 acts in reciprocal meiotic recombination [genetic interaction: PMID 11641278]
- MUS81 acts in double-strand break repair via break-induced replication [genetic interaction: PMID 23071463]
- MUS81 acts in DNA topological change [genetic interaction: PMID 11139495]
- MUS81 acts in DNA damage response [mutant phenotype: PMID 11139495]
Other statements:
- MUS81 (contributes to DNA endonuclease activity) [direct assay: PMID 11641278]
- MUS81 (contributes to crossover junction DNA endonuclease activity) [direct assay: PMID 17363897]
- MUS81 (located in nucleus) [mutant phenotype: PMID 10905349]
- MUS81 (part of Holliday junction resolvase complex) [direct assay: PMID 17363897]